Reaction: H2O + Acceptor + Spermidine <-> 4-Aminobutanal + Reduced acceptor + 1,3-Diaminopropane (SABIO-RK)

Paracoccus denitrificans: methylamine dehydrogenase (amicyanin) (EC 1.4.9.1), mauA (P22619), mauB (P29894), mauB (P29894). Source: Steady-state kinetic analysis of the quinoprotein methylamine dehydrogenase from Paracoccus denitrificans (PMID 2775197).
  Acceptor + H2O + Spermidine => Reduced acceptor + 1,3-Diaminopropane + 4-Aminobutanal; rate law Ping Pong; pH 7.5, 30 °C; concentration(Acceptor) 0.005 M, Vmax/Km(Spermidine) 0.005 l g^-1 s^-1, Km(Spermidine) 0.045 M, concentration(unknown compound) 1.6e-08 M